fidarestat
Mus musculus, Comparative Toxicogenomics Database, MeSH C077139

Interactions in context:
- fidarestat inhibits the reaction [Glucose results in decreased expression of AKR1A1 mRNA] (PMID 16805838)
- fidarestat inhibits the reaction [Lipopolysaccharides results in increased expression of CCL2 mRNA] (PMID 22253906)
- fidarestat inhibits the reaction [Lipopolysaccharides results in increased expression of CCL2 protein] (PMID 22253906)
- fidarestat inhibits the reaction [Plant Extracts results in increased expression of IL13 mRNA] (PMID 21203431)
- fidarestat inhibits the reaction [Lipopolysaccharides results in increased expression of IL1B mRNA] (PMID 22253906)
- fidarestat inhibits the reaction [Lipopolysaccharides results in increased expression of IL1B protein] (PMID 22253906)
- fidarestat inhibits the reaction [Lipopolysaccharides results in increased expression of IL6 mRNA] (PMID 22253906)
- fidarestat inhibits the reaction [Lipopolysaccharides results in increased expression of IL6 protein] (PMID 22253906)
- fidarestat inhibits the reaction [Lipopolysaccharides results in increased expression of NOS2 mRNA] (PMID 22253906)
- fidarestat inhibits the reaction [Plant Extracts results in increased phosphorylation of STAT6 protein] (PMID 21203431)
- fidarestat inhibits the reaction [Lipopolysaccharides results in increased expression of TNF mRNA] (PMID 22253906)
- fidarestat inhibits the reaction [Lipopolysaccharides results in increased expression of TNF protein] (PMID 22253906)
